# alanine-synthesizing transaminase
KEGG ortholog K14261
Symbol: alaC
EC: 2.6.1.-

## Functional classification
KEGG Orthology (KO) > Brite Hierarchies > Protein families: metabolism > Amino acid related enzymes
Amino acid related enzymes > Aminotransferase (transaminase) > Class I

## Genes in model organisms
Escherichia coli K-12 MG1655: alaC
Pseudomonas aeruginosa PAO1: PA4715

## Cross-references
COG: COG0436

## References
Kim SH et al. Genetics and regulation of the major enzymes of alanine synthesis in Escherichia coli. J Bacteriol 192:5304-11 (2010) doi:10.1128/JB.00738-10
